Candidate Homo sapiens genes, from OCR of the figure and alias matching: SMAD7, SMAD6, SMURF1, SMURF2, SMAD4

Caption: Canonical TGF-β signaling via Smad signaling pathway. Created in https://BioRender.com
Paper: Imaging methods to monitor and quantify cell differentiation. Kevin Cheah, et al. Front Cell Dev Biol. 2025;13(NA). PMC12106324, F5
Pathway figure: Canonical TGFB signaling via Smad signaling pathway
